Organism: Halalkalibacterium halodurans (strain ATCC BAA-125 / DSM 18197 / FERM 7344 / JCM 9153 / C-125) (Bacillus halodurans)

Sub-pathway: riboflavin from 2-hydroxy-3-oxobutyl phosphate and 5-amino-6-(D-ribitylamino)uracil
Step 1 of 2: 6,7-dimethyl-8-ribityllumazine synthase, gene ribH (BH1557), UniProt Q9KCL4, EC 2.5.1.78
  (2S)-2-hydroxy-3-oxobutyl phosphate + 5-amino-6-(D-ribitylamino)uracil = 6,7-dimethyl-8-(1-D-ribityl)lumazine + phosphate + 2 H2O + H(+) [RHEA:26152]
  Function: Catalyzes the formation of 6,7-dimethyl-8-ribityllumazine by condensation of 5-amino-6-(D-ribitylamino)uracil with 3,4-dihydroxy-2-butanone 4-phosphate. This is the penultimate step in the biosynthesis of riboflavin.
  Evidence for the pathway: by sequence model

Pathway: riboflavin biosynthesis (cofactor biosynthesis) in Halalkalibacterium halodurans (strain ATCC BAA-125 / DSM 18197 / FERM 7344 / JCM 9153 / C-125) (Bacillus halodurans).
